Organism: Homo sapiens

Complexes listed under this subunit:
[this subunit] x2 [PDB; PDB:1t3g]

Subunit: IL1RAPL1